Organism: Pseudomonas aeruginosa PAO1
Location: Cytoplasmic
General function: DNA-templated transcription, initiation, regulation of transcription, DNA-templated, regulation of iron ion transport
Specific function: DNA binding, sequence-specific DNA binding transcription factor activity, sigma factor activity

Protein: probable sigma-70 factor, ECF subfamily (PA4896)